EC 1.3.98.7: [mycofactocin precursor peptide]-tyrosine decarboxylase (BRENDA)
Reaction: C-terminal [mycofactocin precursor peptide]-glycyl-L-valyl-L-tyrosine + S-adenosyl-L-methionine = C-terminal [mycofactocin precursor peptide]-glycyl-L-valyl-4-[2-aminoethenyl]phenol + CO2 + 5'-deoxyadenosine + L-methionine
Class: Oxidoreductases > Acting on the CH-CH group of donors > With other, known, physiological acceptors
Synonyms: mftC, MtfC, mycofactocin maturase, Rv0693
MetaCyc pathways: mycofactocin biosynthesis

Protein in Mycobacterium ulcerans: mftC (A0PM49) (cf. EC 4.1.99.26) [Ayikpoe 2019]; mftC (A0PM49) [Khaliullin 2017]
Natural substrates and products in Mycobacterium ulcerans: C-terminal [mycofactocin precursor peptide MftA]-glycyl-L-valyl-L-tyrosine + S-adenosyl-L-methionine -> C-terminal [mycofactocin precursor peptide MftA]-glycyl-L-valyl-4-[2-aminoethenyl]phenol + CO2 + 5'-deoxyadenosine + L-methionine [Khaliullin 2017]
Substrates and products in Mycobacterium ulcerans: C-terminal [mycofactocin precursor peptide MftA]-glycyl-L-valyl-L-tyrosine + S-adenosyl-L-methionine -> C-terminal [mycofactocin precursor peptide MftA]-glycyl-L-valyl-4-[2-aminoethenyl]phenol + CO2 + 5'-deoxyadenosine + L-methionine [Ayikpoe 2019]; enzyme additionally catalyzes SAM-dependent C-C bond formation between the Cbeta of the penultimate valine and the Calpha of the former tyrosine, forming a 3-amino-5-[(4-hydroxyphenyl) methyl]-4,4-dimethyl-2-pyrrolidinone moiety, i.e. MftA*, reaction of EC 4.1.99.26 [Ayikpoe 2019]
Cofactors in Mycobacterium ulcerans: S-adenosyl-L-methionine (residues Cys30, 34, and 37 are the radical S-adenosylmethionine ligands) [Ayikpoe 2019]; [4Fe-4S]-center (MftC binds a radical S-adenosylmethionine [4Fe-4S] cluster and two auxiliary [4Fe-4S] clusters that are required for MftA modification. Presence of S-adenosylmethionine and MftA affects the environments of the radical S-adenosylmethionine and Aux I cluster whereas the Aux II cluster is unaffected by the substrates. All three cluster are required for cataylsis) [Ayikpoe 2019]
Variants in Mycobacterium ulcerans: C251A (insoluble) [Ayikpoe 2019]; C269A (auxiliary [4Fe-4S] cluster I mutant, capable of catalyzing the reductive cleavage of SAM to form dAdo but incapable of converting MftA to MftA* or MftA**) [Ayikpoe 2019]; C269A/C323A (insoluble) [Ayikpoe 2019]; C30A/C34A/C37A (insoluble) [Ayikpoe 2019]; C30A/C37A (radical S-adenosylmethionine mutant, can neither cleave SAM nor modify MftA) [Ayikpoe 2019]; C310A/C341A (auxiliary [4Fe-4S] cluster II mutant, capable of catalyzing the reductive cleavage of SAM to form dAdo, incapable of converting MftA to MftA* or MftA**) [Ayikpoe 2019]; C323A (auxiliary [4Fe-4S] cluster I mutant, capable of catalyzing the reductive cleavage of SAM to form dAdo, incapable of converting MftA to MftA* or MftA**) [Ayikpoe 2019]; systematical replacement of Cys residues by Ala. The RS KO could neither cleave SAM nor modify MftA, consistent with the successful knockout of the RS cluster. Activity assays for Aux I and Aux II KO's also provided insightful results. Both Aux I and Aux II KO's were capable of catalyzing the reductive cleavage of SAM to form dAdo (Figure 3A), suggesting that the RS cluster remained intact and in an active conformation in the mutated proteins. However, when assayed against MftA, both Aux I and Aux II KO's were incapable of converting MftA to MftA* or MftA** [Ayikpoe 2019]
Names used in Mycobacterium ulcerans: mftC [Ayikpoe 2019, Khaliullin 2017]; mycofactocin maturase [Ayikpoe 2019, Khaliullin 2017]

Protein in Mycolicibacterium smegmatis: mftC (A0QSB8) [Krishnamoorthy 2019]; mftC (A0QSB8) (cf. EC 4.1.99.26) [Bruender 2016]
Substrates and products in Mycolicibacterium smegmatis: C-terminal [mycofactocin precursor peptide]-glycyl-L-valyl-L-tyrosine + S-adenosyl-L-methionine -> C-terminal [mycofactocin precursor peptide]-glycyl-L-valyl-4-[2-aminoethenyl]phenol + CO2 + 5'-deoxyadenosine + L-methionine [Bruender 2016]
Metals and ions in Mycolicibacterium smegmatis: Iron (purified and reconstituted protein contains 10.8 mol of iron and 7.4 mol of sulfide per mol of MftC) [Bruender 2016]
Function in Mycolicibacterium smegmatis: physiological function (a MftC deletion mutant is unable to grow in minimal medium containing cholesterol (0.01% [wt/vol]) as the sole carbon source with hot ethanol (1% [vol/vol]) as the solvent (cholesterol and EtOH [cholesterol:EtOH]). There is no significant growth retardation in cholesterol:DMSO. Supplementation of ethanol has no effect on mutant strain growth in propionate (0.5% [wt/vol]) or glycerol (0.2% [vol/vol]) but severely delays mutant strain growth in acetate (0.5% [wt/vol]) in comparison with the growth of the wild-type strain. MftC deletion results in multifold increases in expression of the DosR regulon genes in ethanol-treated strains) [Krishnamoorthy 2019]; physiological function (MtfC is a radical SAM enzyme and oxidatively decarboxylates the C-terminus of the MftA peptide in the presence of the accessory protein MftB. MftC abstracts a hydrogen atom from the beta-carbon of the C-terminal Tyr residue. The resulting radical species is stabilized by the adjacent phenol ring. Decarboxylation occurs either via transfer of the unpaired spin from the radical intermediate to a [4Fe-4S] cluster concomitant with decarboxylation to form the final product. Alternatively, the Calpha-COOH bond can be homolytically cleaved resulting in the formation of a COOH radical species that can either be quenched to formate or CO2) [Bruender 2016]
Purification in Mycolicibacterium smegmatis: recombinant protein, anaerobically purified using a N-terminal His6-tag. Enzyme is brown in color [Bruender 2016]
Names used in Mycolicibacterium smegmatis: mftC [Krishnamoorthy 2019]; MtfC [Bruender 2016]

Protein in Mycobacterium ulcerans Agy99: mftC (A0PM49) (cf. EC 4.1.99.26) [Ayikpoe 2019]; mftC (A0PM49) [Khaliullin 2017]
Natural substrates and products in Mycobacterium ulcerans Agy99: C-terminal [mycofactocin precursor peptide MftA]-glycyl-L-valyl-L-tyrosine + S-adenosyl-L-methionine -> C-terminal [mycofactocin precursor peptide MftA]-glycyl-L-valyl-4-[2-aminoethenyl]phenol + CO2 + 5'-deoxyadenosine + L-methionine [Khaliullin 2017]
Substrates and products in Mycobacterium ulcerans Agy99: C-terminal [mycofactocin precursor peptide MftA]-glycyl-L-valyl-L-tyrosine + S-adenosyl-L-methionine -> C-terminal [mycofactocin precursor peptide MftA]-glycyl-L-valyl-4-[2-aminoethenyl]phenol + CO2 + 5'-deoxyadenosine + L-methionine [Ayikpoe 2019]; enzyme additionally catalyzes SAM-dependent C-C bond formation between the Cbeta of the penultimate valine and the Calpha of the former tyrosine, forming a 3-amino-5-[(4-hydroxyphenyl) methyl]-4,4-dimethyl-2-pyrrolidinone moiety, i.e. MftA*, reaction of EC 4.1.99.26 [Ayikpoe 2019]

Protein in Mycobacterium tuberculosis: mftC (P9WJ79) [Haft 2011]
Function in Mycobacterium tuberculosis: physiological function (radical SAM protein Rv0693 is involved in biosynthesis of cofactor mycofactocin and targets a small peptide for modification) [Haft 2011]
Names used in Mycobacterium tuberculosis: mftC [Haft 2011]; mycofactocin maturase [Haft 2011]; Rv0693 [Haft 2011]

Protein in Mycolicibacterium smegmatis ATCC 700084: mftC (A0QSB8) [Krishnamoorthy 2019]; mftC (A0QSB8) (cf. EC 4.1.99.26) [Bruender 2016]
Substrates and products in Mycolicibacterium smegmatis ATCC 700084: C-terminal [mycofactocin precursor peptide]-glycyl-L-valyl-L-tyrosine + S-adenosyl-L-methionine -> C-terminal [mycofactocin precursor peptide]-glycyl-L-valyl-4-[2-aminoethenyl]phenol + CO2 + 5'-deoxyadenosine + L-methionine [Bruender 2016]

Protein in Mycobacterium tuberculosis H37Rv: mftC (P9WJ79) [Haft 2011]

References:
[Krishnamoorthy 2019] Krishnamoorthy, G.; Kaiser, P.; Lozza, L.; Hahnke, K.; Mollenkopf, H.; Kaufmann, S. Mycofactocin is associated with ethanol metabolism in mycobacteria (2019), mBio, 10, e00190 .
[Bruender 2016] Bruender, N.A.; Bandarian, V. The radical S-adenosyl-L-methionine enzyme MftC catalyzes an oxidative decarboxylation of the C-terminus of the MftA peptide (2016), Biochemistry, 55, 2813-2816 .
[Ayikpoe 2019] Ayikpoe, R.; Ngendahimana, T.; Langton, M.; Bonitatibus, S.; Walker, L.; Eaton, S.; Eaton, G.; Pandelia, M.; Elliott, S.; Latham, J. Spectroscopic and electrochemical characterization of the mycofactocin biosynthetic protein, MftC, provides insight into its redox flipping mechanism (2019), Biochemistry, 58, 940-950 .
[Haft 2011] Haft, D. Bioinformatic evidence for a widely distributed, ribosomally produced electron carrier precursor, its maturation proteins, and its nicotinoprotein redox partners (2011), BMC Genomics, 12, 21 .
[Khaliullin 2017] Khaliullin, B.; Ayikpoe, R.; Tuttle, M.; Latham, J. Mechanistic elucidation of the mycofactocin-biosynthetic radical S-adenosylmethionine protein, MftC (2017), J. Biol. Chem., 292, 13022-13033 .